# C1a-C1b:*-C8y:C1d-C1d; C1d-C1d:C8y+*-*+O1a:C1a+C1a+C8y-C1a+C1b+C8y; C8y-C8y:C1d+*-*+C1b:C8x+C8x-C8x+C8x
KEGG reaction class RC01692 (atom-type changes at the reaction centre, the different atoms and the matched atoms)

[Substrate-product pairs]
Bisphenol A / 1,2-Bis(4-hydroxyphenyl)-2-propanol

[Reactions]
Bisphenol A + NADH + H+ + Oxygen <=> 1,2-Bis(4-hydroxyphenyl)-2-propanol + NAD+ + H2O (R06883)

[Pathways]
Bisphenol degradation (rn00363)
Metabolic pathways (rn01100)
Microbial metabolism in diverse environments (rn01120)
